Kdo transfer to lipid IVA (H. pylori)

Organisms with evidence: not recorded in this copy
Source: MetaCyc
The source copy stores no step order; order and directions below are inferred from shared metabolites.

Reaction steps:
1. CMP-3-deoxy-β-D-manno-octulosonate + lipid IVA (H. pylori) => alpha-Kdo-(2->6)-lipid IVA (H. pylori) + CMP + H+ (EC 2.4.99.12; RXN2DNV-4)
   enzyme: lipid IVA 3-deoxy-D-manno-octulosonic acid transferase, gene not recorded
2. CMP-3-deoxy-β-D-manno-octulosonate + alpha-Kdo-(2->6)-lipid IVA (H. pylori) => α-Kdo-(2->4)-α-Kdo-(2->6)-lipid IVA (H. pylori) + CMP + H+ (EC 2.4.99.13; RXN2DNV-5)
   enzyme: (Kdo)-lipid IVA 3-deoxy-D-manno-octulosonic acid transferase, gene not recorded

Identifier: PWY2DNV-1
Pathway class: Kdo Transfer to Lipid IVA
Expected taxonomic range: Helicobacter pylori
